# N1a-N2b:*-O3a:C1z-C1z
KEGG reaction class RC03231 (atom-type changes at the reaction centre, the different atoms and the matched atoms)

Substrate-product pairs:
- dTDP-beta-L-evernosamine / dTDP-2,3,6-trideoxy-3-C-methyl-4-O-methyl-3-nitroso-beta-L-arabino-hexopyranose

Reactions:
- dTDP-beta-L-evernosamine + 2 NADPH + 2 H+ + 2 Oxygen <=> dTDP-2,3,6-trideoxy-3-C-methyl-4-O-methyl-3-nitroso-beta-L-arabino-hexopyranose + 2 NADP+ + 3 H2O (R10664)
